Carbohydrates AminosugarsMetabolism in an unnamed organism
Subsystem of plata_orig_xml (BioModels MODEL2408040005), a genome-scale metabolic model of an unnamed organism. It holds 7 reactions and 8 genes.

reaction | equation | compartment | EC | gene rule | PMID
GF6PTA: glutamine-fructose-6-phosphate transaminase (isomerizing) | D Fructose 6 phosphate + L_Glutamine => D Glucosamine 6 phosphate + L_Glutamate | cytoplasm | 2.6.1.16 | PF10_0245 | -
ACGAM6PS: glucosamine-phosphate N-acetyltransferase | Acetyl_CoA + D Glucosamine 6 phosphate <=> N Acetyl D glucosamine 6 phosphate + Coenzyme_A + H | cytoplasm | 2.3.1.4 | - | -
ACGAMPM: Phosphoacetylglucosamine mutase | N Acetyl D glucosamine 6 phosphate <=> N Acetyl D glucosamine 1 phosphate | cytoplasm | 5.4.2.3 | PF11_0311 | -
UAGDP: UDP-N-acetylglucosamine diphosphorylase | N Acetyl D glucosamine 1 phosphate + H + UTP => Diphosphate + UDP N acetyl D glucosamine | cytoplasm | 2.7.7.23 | MAL13P1_218 | -
GLCNACPT: UDP-GlcNAc:dolichyl-phosphate N-acetylglucosaminephosphotransferase | 0.1 Dolichol_phosphate + UDP N acetyl D glucosamine => UMP + 0.1 naglc2p_L | cytoplasm | 2.7.8.15 | PFC0935c | -
2.4.1.141 | UDP N acetyl D glucosamine + naglc2p_L <=> alpha-D-Glucosyl)3-(alpha-D-mannosyl)8-beta-D-mannosyl-diacetylchitobiosyldiphosphodolichol + UDP | cytoplasm | 2.4.1.141 | (PFB0515w) or (MAL8P1_133) | -
DOLASNT: dolichyl-diphosphooligosaccharide-protein glycotransferase | rotein-linke + 0.1 alpha-D-Glucosyl)3-(alpha-D-mannosyl)8-beta-D-mannosyl-diacetylchitobiosyldiphosphodolichol => 0.1 Dolichol diphosphate + alpha-D-Glucosyl)3-(alpha-D-mannosyl)8-beta-D-mannosyl-diacetylchitobiosyl-L-asparagine + H | cytoplasm | 2.4.1.119 | (PF11_0173) or (PFI0960w) | -